Pathway figure: Harnessing DNA Repair Defects to Augment Immune-Based Therapies in Triple-Negative Breast Cancer
Paper: Harnessing DNA Repair Defects to Augment Immune-Based Therapies in Triple-Negative Breast Cancer. Curtis A. Clark, et al. Front Oncol. 2021;11:703802. PMC8497895, F2
Text mining of the figure suggests these Homo sapiens genes: APC, CD80, CD86, CTLA4, CD28, CGAS, ATM, ATR
Text mining of the figure suggests these Mus musculus genes: Apc, Cd80, Cd86, Ctla4, Cd28, Cgas, Atm, Atr

Caption: Therapeutic strategies targeting the interplay between DDR and anti-tumor immunity in the setting of HR-deficient triple-negative breast cancer. DNA damage affects the balance between tumor progression and immune surveillance. Genomic stress induced by DNA-damaging treatments or by defects in DDR or MMR results in accumulation of chromosomal abnormalities, higher TMB, oncogene activation and tumorigenesis, as well as immune recognition, activation of immunostimulatory genes, and increased TILs including anti-tumor immune cells (CD8+ T cells, APCs, CD4+ T cells, and NK cells). Immunosuppressive immune cells such as CD4+ Tregs, MDSCs and M2 macrophages can also be increased. Targeting of SSB and DSB repair with inhibitors of DDR, including PARPi’s, in the setting of TNBC with BRCA or HR-related mutations (BRCAness/HRDness) can, in addition to inducing synthetic lethality, increase generation of cytosolic DNA fragments. This results in activation of the immunomodulatory cGAS/STING pathway that promotes anti-tumor immunity through activation of T and NK cells, neoantigen recognition, and increased PD-L1 expression via the JAK-STAT1/3-IRF1 pathway. Anti-tumor immunity can further contribute to tumor PD-L1 expression via IFN-γ-dependent activation of IRF1. Tumor and immune cell expressed PD-L1 subsequently suppresses PD-1+ cytotoxic anti-tumor immune cells via inhibitory binding. Thus, DNA-damage induced anti-tumor immune response is often overwhelmed by coexisting immunosuppressive factors, and the balance in favor of anti-tumor immune rejection can be mediated by ICIs such as anti-PD-1/PD-L1 and anti-CTLA-4 mAbs. APC, antigen presenting cells; ICI, immune checkpoint inhibitor; mAb, monoclonal antibody; MDSC, myeloid-derived suppressor cells; MMR, mismatch repair; NK, natural killer; TIL, tumor-infiltrating lymphocyte; TMB, tumor mutational burden; Treg, T regulatory cell.
